Organism: Ligilactobacillus salivarius (strain UCC118) (Lactobacillus salivarius)

Sub-pathway: carbamoyl phosphate from bicarbonate
Step 1 of 1: Carbamoyl phosphate synthase large chain, gene carB (LSL_0193), UniProt Q1WVA9, EC 6.3.4.16, 6.3.5.5
  hydrogencarbonate + L-glutamine + 2 ATP + H2O = carbamoyl phosphate + L-glutamate + 2 ADP + phosphate + 2 H(+) [RHEA:18633]
  hydrogencarbonate + NH4(+) + 2 ATP = carbamoyl phosphate + 2 ADP + phosphate + 2 H(+) [RHEA:18029]
  Cofactors: Mg(2+), Mn(2+)
  Function: Large subunit of the glutamine-dependent carbamoyl phosphate synthetase (CPSase). CPSase catalyzes the formation of carbamoyl phosphate from the ammonia moiety of glutamine, carbonate, and phosphate donated by ATP, constituting the first step of 2 biosynthetic pathways, one leading to arginine and/or urea and the other to pyrimidine nucleotides. The large subunit (synthetase) binds the substrates ammonia (free or transferred from glutamine from the small subunit), hydrogencarbonate and ATP and carries out an ATP-coupled ligase reaction, activating hydrogencarbonate by forming carboxy phosphate which reacts with ammonia to form carbamoyl phosphate.
  Evidence for the pathway: by sequence model

Sub-pathway: L-arginine from L-ornithine and carbamoyl phosphate
Step 2 of 3: Argininosuccinate synthase, gene argG (LSL_0306), UniProt Q1WV65, EC 6.3.4.5
  L-citrulline + L-aspartate + ATP = 2-(N(omega)-L-arginino)succinate + AMP + diphosphate + H(+) [RHEA:10932]
  Location: Cytoplasm
  Evidence for the pathway: by sequence model
Step 3 of 3: Argininosuccinate lyase, gene argH (LSL_0305), UniProt Q1WV66, EC 4.3.2.1
  2-(N(omega)-L-arginino)succinate = fumarate + L-arginine [RHEA:24020]
  Location: Cytoplasm
  Evidence for the pathway: by sequence model

Pathway: L-arginine biosynthesis (amino-acid biosynthesis) in Ligilactobacillus salivarius (strain UCC118) (Lactobacillus salivarius).
